MNXR141013: ascorbate transport

Reaction: PMF (MNXM01) [side 1] + L-ascorbate (MNXM727871) [side 1] = PMF (MNXM01) [side 2] + L-ascorbate (MNXM727871) [side 2]
Mass and charge balanced. Transport between compartments.

The same reaction in each source database:
- MetaCyc TRANS-RXN-208 (ascorbate transport): L-ascorbate [outside] + H+ [outside] => L-ascorbate [inside] + H+ [inside]
- ModelSEED rxn13811 (ascorbate transport; TRANS-RXN-208.ce): L-Ascorbate [outside] + H+ [outside] = L-Ascorbate [inside] + H+ [inside]
